# hsa-miR-1247-3p

Organism: Homo sapiens
Source: miRTarBase
Content: experimentally tested microRNA to target interactions; genes are those of the organism named

Weak evidence from HITS-CLIP, PMID 19536157 (2):
- NEUROD2 (neuronal differentiation 2)
- PTK6 (protein tyrosine kinase 6)

Weak evidence from HITS-CLIP, PMID 21572407 (1):
SMIM19

Weak evidence from HITS-CLIP, PMID 23313552 (20):
- PLEKHG2 (pleckstrin homology and RhoGEF domain containing G2)
- HOOK3 (hook microtubule tethering protein 3)
- ANKRD40 (ankyrin repeat domain 40)
- ADH5 (alcohol dehydrogenase 5 (class III), chi polypeptide)
- FANCM (FA complementation group M)
- SINHCAF (SIN3-HDAC complex associated factor)
- MPL (MPL proto-oncogene, thrombopoietin receptor)
- PLPP3 (phospholipid phosphatase 3)
- NIF3L1 (NGG1 interacting factor 3 like 1)
- LRRC58 (leucine rich repeat containing 58)
- MED16 (mediator complex subunit 16)
- BPNT1 (3'(2'), 5'-bisphosphate nucleotidase 1)
- SCARF1 (scavenger receptor class F member 1)
- ORAI2 (ORAI calcium release-activated calcium modulator 2)
- SLC25A32 (solute carrier family 25 member 32)
- CRIPT (CXXC repeat containing interactor of PDZ3 domain)
- PRPF4 (pre-mRNA splicing tri-snRNP complex factor PRPF4)
- HJURP (Holliday junction recognition protein)
- SLC24A4 (solute carrier family 24 member 4)
- LAX1 (lymphocyte transmembrane adaptor 1)

Weak evidence from HITS-CLIP, PMID 23706177 (8):
B4GALT7, CEP104, DMAC2L, PRICKLE1, QPCTL, STX2, TFCP2, ZDBF2

Weak evidence from HITS-CLIP, PMID 23824327 (82):
- TIMM29 (translocase of inner mitochondrial membrane 29)
- HM13 (histocompatibility minor 13)
- SLC7A11 (solute carrier family 7 member 11)
- ZNF566 (zinc finger protein 566)
- PDE12 (phosphodiesterase 12)
- PDLIM5 (PDZ and LIM domain 5)
- MOB4 (MOB family member 4, phocein)
- NDUFV3 (NADH:ubiquinone oxidoreductase subunit V3)
- ZMYM1 (zinc finger MYM-type containing 1)
- FKTN (fukutin)
- CKAP4 (cytoskeleton associated protein 4)
- CDC14B (cell division cycle 14B)
- DSN1 (DSN1 component of MIS12 kinetochore complex)
- TCEANC2 (transcription elongation factor A N-terminal and central domain containing 2)
- ZFP82 (ZFP82 zinc finger protein)
- CCDC77 (coiled-coil domain containing 77)
- GPR75 (G protein-coupled receptor 75)
- LDLR (low density lipoprotein receptor)
- SPIRE2 (spire type actin nucleation factor 2)
- RNF157 (ring finger protein 157)
- LRP10 (LDL receptor related protein 10)
- PHLDA3 (pleckstrin homology like domain family A member 3)
- AQR (aquarius intron-binding spliceosomal factor)
- GK5 (glycerol kinase 5)
- ZNF419 (zinc finger protein 419)
- CFAP300 (cilia and flagella associated protein 300)
- HMGB1 (high mobility group box 1)
- SELPLG (selectin P ligand)
- TXNL1 (thioredoxin like 1)
- RNF222 (ring finger protein 222)
- MIGA1 (mitoguardin 1)
- SLC30A5 (solute carrier family 30 member 5)
- MRPL36 (mitochondrial ribosomal protein L36)
- CDNF (cerebral dopamine neurotrophic factor)
- NWD1 (NACHT and WD repeat domain containing 1)
- MESD (mesoderm development LRP chaperone)
- ERAP2 (endoplasmic reticulum aminopeptidase 2)
- ZC3H8 (zinc finger CCCH-type containing 8)
- UGGT1 (UDP-glucose glycoprotein glucosyltransferase 1)
- SLC7A14 (solute carrier family 7 member 14)
- ABHD17B (abhydrolase domain containing 17B, depalmitoylase)
- TMEM106B (transmembrane protein 106B)
- IL10RB (interleukin 10 receptor subunit beta)
- PSMB2 (proteasome 20S subunit beta 2)
- AKR1D1 (aldo-keto reductase family 1 member D1)
- RAB3B (RAB3B, member RAS oncogene family)
- SF3B1 (splicing factor 3b subunit 1)
- ZFP30 (ZFP30 zinc finger protein)
- RFFL (ring finger and FYVE like domain containing E3 ubiquitin protein ligase)
- HSPE1-MOB4 (HSPE1-MOB4 readthrough)
- CRCP (CGRP receptor component)
- ZNF91 (zinc finger protein 91)
- GXYLT2 (glucoside xylosyltransferase 2)
- GRK3 (G protein-coupled receptor kinase 3)
- TAS2R5 (taste 2 receptor member 5)
- RNF115 (ring finger protein 115)
- INKA2 (inka box actin regulator 2)
- DSG3 (desmoglein 3)
- VSTM4 (V-set and transmembrane domain containing 4)
- PDE4C (phosphodiesterase 4C)
- GATC (glutamyl-tRNA amidotransferase subunit C)
- INO80 (INO80 complex ATPase subunit)
- RAD51L3-RFFL (RAD51L3-RFFL readthrough)
- CNNM4 (cyclin and CBS domain divalent metal cation transport mediator 4)
- RBM43 (RNA binding motif protein 43)
- KIAA1614 (KIAA1614)
- MCM8 (minichromosome maintenance 8 homologous recombination repair factor)
- FFAR2 (free fatty acid receptor 2)
- SLC43A2 (solute carrier family 43 member 2)
- SPI1 (Spi-1 proto-oncogene)
- KCNJ6 (potassium inwardly rectifying channel subfamily J member 6)
- ZNF106 (zinc finger protein 106)
- TPCN2 (two pore segment channel 2)
- TRIM72 (tripartite motif containing 72)
- CYP20A1 (cytochrome P450 family 20 subfamily A member 1)
- NQO2 (N-ribosyldihydronicotinamide:quinone dehydrogenase 2)
- POU3F1 (POU class 3 homeobox 1)
- SEMA3E (semaphorin 3E)
- FANCA (FA complementation group A)
- DNAAF10 (dynein axonemal assembly factor 10)
- ZNF554 (zinc finger protein 554)
- DCP1A (decapping mRNA 1A)

Weak evidence from HITS-CLIP, PMID 24906430 (2):
CRISPLD2, LIMS1

Weak evidence from HITS-CLIP, PMID 27418678 (3):
- GEMIN6 (gem nuclear organelle associated protein 6)
- GJA9 (gap junction protein alpha 9)
- MIEF1 (mitochondrial elongation factor 1)

Weak evidence from HITS-CLIP, PMID 28735896 (1):
TP53

Weak evidence from PAR-CLIP, PMID 20371350 (3):
- ATP6V1B1 (ATPase H+ transporting V1 subunit B1)
- EMILIN2 (elastin microfibril interfacer 2)
- TRAF6 (TNF receptor associated factor 6)

Weak evidence from PAR-CLIP, PMID 21572407 (4):
ACOX1, MCF2L2, PMPCA, SLC35F5

Weak evidence from PAR-CLIP, PMID 22012620 (1):
- SNRPD3 (small nuclear ribonucleoprotein D3 polypeptide)

Weak evidence from PAR-CLIP, PMID 22291592 (1):
RPS6KA2

Weak evidence from PAR-CLIP, PMID 23446348 (9):
BLOC1S3, BIRC5, HACD2, KCNE3, SPPL2A, TRIM59, ATXN3, SMC5, ZNF799

Weak evidence from PAR-CLIP, PMID 23592263 (92):
XPNPEP3, ALG9, HSPA6, TIFA, ATG12, LYRM4, HOXD3, BTD, LHPP, ANK1, KCTD20, CCDC117, NCKAP1, DTX3L, FAM162A, ZNF587, ZNRF3, ZNF556, MTMR10, LIPC, TM4SF5, SLC26A2, ZNF843, MPLKIP, CTSV,
MINK1, ECSIT, AVL9, CLCN5, YY1, TFDP2, MRPS14, SNRPD1, ZNF264, LIX1L, FNDC3B, NARF, RBBP8, HASPIN, SRGAP1, DHODH, PARP11, TG, LRFN1, DNAL1, HRNR, GNB2, ZNF451, FSCN1, UQCR11,
NKD2, BPTF, RDH13, C3, ZNF70, NME1-NME2, ZNF573, CCSER2, NT5DC3, ASB6, ACOT9, SERBP1, GABRR2, PSD4, STK17B, NME2, B3GALNT2, HECTD3, MDM4, ZNF611, SVOP, PTGES2, NOM1, MARVELD2, CYP51A1,
ZNF585B, CARD10, PARD6B, BRSK1, IFNAR1, LLGL2, DUSP19, HPCAL1, SNX22, SSBP2, SGPP2, NMNAT1, PURB, SERTAD2, TAF8, ZNF639, TNFRSF13C

Weak evidence from PAR-CLIP, PMID 26701625 (37):
AP3S2, ARPIN, ARPIN-AP3S2, ATP6V0E1, CCDC127, CNNM3, CRX, DR1, EVI5, GCM1, GPAT4, H2AC11, HCAR1, IGF2R, IRGQ, KIAA0513, NONO, PBX1, PDCL3, PHF7, PIGW, PLEKHG5, PPP2R1A, PPP6R1, PRPS1,
PRR27, SIAE, SLX4, SNAPC3, SOCS7, TBCCD1, TERF2, TSPAN31, WDR5B, ZCCHC4, ZNF793, ZSCAN22

Weak evidence from PAR-CLIP, PMID 27292025 (79):
- ABHD12 (abhydrolase domain containing 12, lysophospholipase)
- BMPR1A (bone morphogenetic protein receptor type 1A)
- BNIP2 (BCL2 interacting protein 2)
- BTLA (B and T lymphocyte associated)
- CAND1 (cullin associated and neddylation dissociated 1)
- CENPI (centromere protein I)
- CHMP1B (charged multivesicular body protein 1B)
- CLN8 (CLN8 transmembrane ER and ERGIC protein)
- CPM (carboxypeptidase M)
- DENND6B (DENN domain containing 6B)
- DNTTIP2 (deoxynucleotidyltransferase terminal interacting protein 2)
- ESCO2 (establishment of sister chromatid cohesion N-acetyltransferase 2)
- ETFDH (electron transfer flavoprotein dehydrogenase)
- EXPH5 (exophilin 5)
- FOSL2 (FOS like 2, AP-1 transcription factor subunit)
- GGCX (gamma-glutamyl carboxylase)
- GLP2R (glucagon like peptide 2 receptor)
- GMPPB (GDP-mannose pyrophosphorylase B)
- GNPTAB (N-acetylglucosamine-1-phosphate transferase subunits alpha and beta)
- GTF3C6 (general transcription factor IIIC subunit 6)
- GTPBP10 (GTP binding protein 10)
- HAUS3 (HAUS augmin like complex subunit 3)
- HSD17B12 (hydroxysteroid 17-beta dehydrogenase 12)
- HSD17B13 (hydroxysteroid 17-beta dehydrogenase 13)
- IHO1 (interactor of HORMAD1 1)
- IREB2 (iron responsive element binding protein 2)
- ITGA2 (integrin subunit alpha 2)
- ITGAX (integrin subunit alpha X)
- KIAA0408 (KIAA0408)
- KNSTRN (kinetochore localized astrin (SPAG5) binding protein)
- L2HGDH (L-2-hydroxyglutarate dehydrogenase)
- LIPH (lipase H)
- LPIN3 (lipin 3)
- LYZ (lysozyme)
- MMS22L (MMS22 like, DNA repair protein)
- NPR1 (natriuretic peptide receptor 1)
- NUP42 (nucleoporin 42)
- PEAK3 (PEAK family member 3)
- PLAA (phospholipase A2 activating protein)
- PLCXD1 (phosphatidylinositol specific phospholipase C X domain containing 1)
- PPIL4 (peptidylprolyl isomerase like 4)
- PTGR2 (prostaglandin reductase 2)
- RBM4B (RNA binding motif protein 4B)
- RC3H1 (ring finger and CCCH-type domains 1)
- RESF1 (retroelement silencing factor 1)
- RILPL1 (Rab interacting lysosomal protein like 1)
- S100A16 (S100 calcium binding protein A16)
- SCD5 (stearoyl-CoA desaturase 5)
- SDHAF1 (succinate dehydrogenase complex assembly factor 1)
- SFMBT2 (Scm like with four mbt domains 2)
- SGO1 (shugoshin 1)
- SIGLEC9 (sialic acid binding Ig like lectin 9)
- SIRT3 (sirtuin 3)
- SLC2A5 (solute carrier family 2 member 5)
- SLC30A7 (solute carrier family 30 member 7)
- SPTLC3 (serine palmitoyltransferase long chain base subunit 3)
- STEAP2 (STEAP2 metalloreductase)
- TARS2 (threonyl-tRNA synthetase 2, mitochondrial)
- TGS1 (trimethylguanosine synthase 1)
- THAP6 (THAP domain containing 6)
- TIGAR (TP53 induced glycolysis regulatory phosphatase)
- TMED4 (transmembrane p24 trafficking protein 4)
- TMEM170A (transmembrane protein 170A)
- TOR1AIP1 (torsin 1A interacting protein 1)
- TRMT2B (tRNA methyltransferase 2B)
- TRPM6 (transient receptor potential cation channel subfamily M member 6)
- TRPV1 (transient receptor potential cation channel subfamily V member 1)
- TTC9C (tetratricopeptide repeat domain 9C)
- TXNDC15 (thioredoxin domain containing 15)
- UGGT2 (UDP-glucose glycoprotein glucosyltransferase 2)
- ULBP3 (UL16 binding protein 3)
- USP1 (ubiquitin specific peptidase 1)
- UTP11 (UTP11 small subunit processome component)
- VCAM1 (vascular cell adhesion molecule 1)
- WFDC8 (WAP four-disulfide core domain 8)
- ZBTB3 (zinc finger and BTB domain containing 3)
- ZDHHC24 (zDHHC palmitoyltransferase 24)
- ZNF35 (zinc finger protein 35)
- ZNF805 (zinc finger protein 805)
